Organism: Rhizobium leguminosarum

Sub-pathway: 5-amino-1-(5-phospho-D-ribosyl)imidazole from N(2)-formyl-N(1)-(5-phospho-D-ribosyl)glycinamide
Step 2 of 2: Phosphoribosylformylglycinamidine cyclo-ligase, gene purM, UniProt Q9XAT2, EC 6.3.3.1
  2-formamido-N(1)-(5-O-phospho-beta-D-ribosyl)acetamidine + ATP = 5-amino-1-(5-phospho-beta-D-ribosyl)imidazole + ADP + phosphate + H(+) [RHEA:23032]
  Location: Cytoplasm
  Evidence for the pathway: by sequence model

Pathway: IMP biosynthesis via de novo pathway (purine metabolism) in Rhizobium leguminosarum.
